MNXR158232: Transport of 3-Hydroxyisovalerylcoa from Mitochondria into the Cytosol

Reaction: 3-hydroxyisovaleryl-CoA (MNXM1104561) [side 1] = 3-hydroxyisovaleryl-CoA (MNXM1104561) [side 2]
Mass and charge balanced. Transport between compartments.
Compounds:
- 3-hydroxyisovaleryl-CoA (MNXM1104561; chebi:62555), C26H40N7O18P3S, charge -4, SMILES CC(C)(O)CC(=O)SCCNC(=O)CCNC(=O)[C@H](O)C(C)(C)COP(=O)([O-])OP(=O)([O-])OC[C@H]1O[C@@H](N2C=NC3=C2N=CN=C3N)[C@H](O)[C@@H]1OP(=O)([O-])[O-]

The same reaction in each source database:
- BiGG HIVCACBP (Transport of 3-Hydroxyisovalerylcoa from Mitochondria into the Cytosol): 3-Hydroxyisovaleryl Coenzyme A [cytosol] = 3-Hydroxyisovaleryl Coenzyme A [mitochondrion]
- VMH HIVCACBP: 3-hydroxyisovalerylcoa [mitochondrion] => 3-hydroxyisovalerylcoa [cytosol]
